# Imazamox
KEGG compound C18598

## Properties
  Formula: C15H19N3O4
  Exact mass: 305.1376
  Mol weight: 305.33

## Classification
  Pesticides > Pesticides > Herbicides > Imidazolinone herbicides

## Cross-references
  CAS: 114311-32-9
  PubChem: 124489272
  ChEBI: 81857
